ASCC2 (activating signal cointegrator 1 complex subunit 2)
Homo sapiens, CollecTRI2

Regulator class: candidate transcription cofactor
Content: signed links from curated resources and from text mining of abstracts (ExTRI2); counts in brackets are statements of an increase or a decrease

Activated targets (1):
- PYCARD (PYD and CARD domain containing): ExTRI2; PMID 21812013
